Operon: rhaT
Species: Escherichia coli K-12 MG1655
Database: RegulonDB 14.5
Location: 4099491-4100525, reverse strand
Promoter sequences: the transcription start is the capital letter

Genes in order:
1. rhaT (b3907): rhamnose/lyxose:H+ symporter

Transcription units:
- rhaT, from promoter rhaTp (sigma70), start -41 from rhaT, sequence atcgacaacggcggcaacaggcgaaaggttaatcgacagcacgatttttacactcatctcGtcggagatgtgacgcgacga; activated by RhaS-L-rhamnose, CRP-cyclic-AMP; repressed by ArcA-phosphorylated. Strong evidence, PMID 8757746.
